(R)-pantothenate biosynthesis in Brucella suis (strain ATCC 23445 / NCTC 10510)

Class: Cofactor biosynthesis

Sub-pathway: (R)-pantoate from 3-methyl-2-oxobutanoate
Step 1 of 2: 3-methyl-2-oxobutanoate hydroxymethyltransferase, gene panB (BSUIS_A0361), UniProt B0CJW1, EC 2.1.2.11
  (6R)-5,10-methylene-5,6,7,8-tetrahydrofolate + 3-methyl-2-oxobutanoate + H2O = 2-dehydropantoate + (6S)-5,6,7,8-tetrahydrofolate [RHEA:11824]
  Cofactors: Mg(2+)
  Location: Cytoplasm
  Evidence for the pathway: by sequence model

Sub-pathway: (R)-pantothenate from (R)-pantoate and beta-alanine
Step 1 of 1: Pantothenate synthetase, gene panC (BSUIS_A0360), UniProt B0CJW0, EC 6.3.2.1
  (R)-pantoate + beta-alanine + ATP = (R)-pantothenate + AMP + diphosphate + H(+) [RHEA:10912]
  Location: Cytoplasm
  Function: Catalyzes the condensation of pantoate with beta-alanine in an ATP-dependent reaction via a pantoyl-adenylate intermediate.
  Evidence for the pathway: by sequence model
